Organism: Escherichia coli K-12 MG1655
Source: RegulonDB 14.5
Location: 1772512-1775444, forward strand
Promoter sequences: the transcription start is the capital letter

Genes in order:
1. ydiN (b1691): putative transporter YdiN
2. ydiB (b1692): quinate/shikimate dehydrogenase
3. aroD (b1693): 3-dehydroquinate dehydratase

Transcription units:
- ydiN, ydiB, aroD. Weak evidence.
- aroD, from promoter aroDp (sigma70), start -115 from aroD, sequence attgcagcaggcgcaacaagctggttgcaaaacgattgatggatacggcatgttgttgtgGcaaggggctgaacagttcac. Unrated evidence.

Operon: ydiNB-aroD
